(+)-Sceletium A4
KEGG compound C12259

## Properties
- Formula: C20H24N2O2
- Exact mass: 324.1838
- Mol weight: 324.42

## Cross-references
- PubChem: 14404
- ChEBI: 31020
- KNApSAcK: C00027638
- J-GLOBAL: J953.339G
